Candidate Homo sapiens genes, from OCR of the figure and alias matching: PRKD1, MAX, MYC, AR, CTNNB1
Candidate Mus musculus genes, from OCR of the figure and alias matching: Prkd1, Max, Myc, Ar, Ctnnb1

Caption: PrKD1 is down regulated in advanced prostate cancer, which decreases phosphorylation of beta-catenin at thereonine120 (T120) residue. The T120 unphosphorylated beta-catenin translocates to the nucleus resulting in increased nuclear beta-catenin activity. The nuclear beta-catenin in turn represses PrKD1 expression through MYC/MAX complex and thereby perpetuating down regulation of PrKD1, which is associated with prostate cancer progression. Increased nuclear beta-catenin resulted in increased AR coactivation. Down regulation of PrKD1 decreases phosphorylation of HSP27 at Serine 82 (S82) which facilitates and increases AR nuclear translocation (see discussion).
Paper: Beta-catenin represses protein kinase D1 gene expression by non-canonical pathway through MYC/MAX transcription complex in prostate cancer. Bita Nickkholgh, et al. Oncotarget. 2017 Oct 3;8(45):78811-78824. PMC5668000, F6
Pathway figure: Beta-catenin represses protein kinase D1 gene expression by non-canonical pathway through MYC/MAX transcription complex in prostate cancer
